MNXR103580: RE1927

Reaction: norlaudanosoline + H(+) + H2O = 3,4-dihydroxyphenylacetaldehyde + dopamine
Mass and charge balanced.

The same reaction in each source database:
- BiGG RE1927C (RE1927): H2O H2O + (R,S)-Norlaudanosoline = 3,4-Dihydroxyphenylacetaldehyde + Dopamine
